Organism: Homo sapiens
Source: DIANA-TarBase

Experimentally supported targets (70):
- ABI3BP (ABI family member 3 binding protein)
- ACTR3 (actin related protein 3)
- ADIPOR2 (adiponectin receptor 2)
- ANKRD13C (ankyrin repeat domain 13C)
- ATP6AP2 (ATPase H+ transporting accessory protein 2)
- BLTP1 (bridge-like lipid transfer protein family member 1)
- BMP2K (BMP2 inducible kinase)
- CALM1 (calmodulin 1)
- CAPZA1 (capping actin protein of muscle Z-line subunit alpha 1)
- CCNI (cyclin I)
- CCNT2 (cyclin T2)
- CCT3 (chaperonin containing TCP1 subunit 3)
- CLTC (clathrin heavy chain)
- COL3A1 (collagen type III alpha 1 chain)
- CPED1 (cadherin like and PC-esterase domain containing 1)
- CREB1 (cAMP responsive element binding protein 1)
- CTNND1 (catenin delta 1)
- CUL3 (cullin 3)
- DDI2 (DDI proteasomal shuttling factor 2)
- DHX15 (DEAH-box helicase 15)
- DIS3L (DIS3 like exosome 3'-5' exoribonuclease)
- DNER (delta/notch like EGF repeat containing)
- EIF2S1 (eukaryotic translation initiation factor 2 subunit alpha)
- EIF3L (eukaryotic translation initiation factor 3 subunit L)
- EIF4B (eukaryotic translation initiation factor 4B)
- EXOSC2 (exosome component 2)
- GNL1 (G protein nucleolar 1)
- HNRNPA0 (heterogeneous nuclear ribonucleoprotein A0)
- KBTBD8 (kelch repeat and BTB domain containing 8)
- KDM1A (lysine demethylase 1A)
- MAPRE1 (microtubule associated protein RP/EB family member 1)
- MAT2A (methionine adenosyltransferase 2A)
- MT2A (metallothionein 2A)
- MYH9 (myosin heavy chain 9)
- MYO1C (myosin IC)
- NAP1L1 (nucleosome assembly protein 1 like 1)
- NSD1 (nuclear receptor binding SET domain protein 1)
- NUDT21 (nudix hydrolase 21)
- PDE4DIP (phosphodiesterase 4D interacting protein)
- PHACTR1 (phosphatase and actin regulator 1)
- POGZ (pogo transposable element derived with ZNF domain)
- PPFIA1 (PPFI scaffold protein A1)
- PPP1R12A (protein phosphatase 1 regulatory subunit 12A)
- PRC1 (protein regulator of cytokinesis 1)
- PRSS23 (serine protease 23)
- PTP4A1 (protein tyrosine phosphatase 4A1)
- PUM2 (pumilio RNA binding family member 2)
- RALGAPB (Ral GTPase activating protein non-catalytic subunit beta)
- RC3H2 (ring finger and CCCH-type domains 2)
- RIPK2 (receptor interacting serine/threonine kinase 2)
- RPL13A (ribosomal protein L13a)
- SEC23IP (SEC23 interacting protein)
- SEPTIN11 (septin 11)
- SKA2 (spindle and kinetochore associated complex subunit 2)
- SLC25A3 (solute carrier family 25 member 3)
- SLC31A1 (solute carrier family 31 member 1)
- SMURF1 (SMAD specific E3 ubiquitin protein ligase 1)
- SON (SON DNA and RNA binding protein)
- STARD13 (StAR related lipid transfer domain containing 13)
- TACO1 (translational activator of cytochrome c oxidase I)
- TERF2IP (TERF2 interacting protein)
- TNRC6B (trinucleotide repeat containing adaptor 6B)
- TOP2B (DNA topoisomerase II beta)
- TPP2 (tripeptidyl peptidase 2)
- UGP2 (UDP-glucose pyrophosphorylase 2)
- VIRMA (vir like m6A methyltransferase associated)
- WASHC4 (WASH complex subunit 4)
- WDR46 (WD repeat domain 46)
- YARS1 (tyrosyl-tRNA synthetase 1)
- YPEL5 (yippee like 5)

microRNA: hsa-miR-376b-3p
